MNXR195867: 2-hydroxy-6-oxocyclohexane-1-carbonyl-CoA hydrolase (decyclizing)

Reaction: 2-hydroxy-6-oxocyclohexane-1-carbonyl-CoA + H2O = H(+) + 3-hydroxy-6-carboxyhexanoyl-CoA
Mass and charge balanced.
Compounds:
- 2-hydroxy-6-oxocyclohexane-1-carbonyl-CoA (MNXM1372008; chebi:76527), C28H40N7O19P3S, charge -4, SMILES CC(C)(COP(=O)([O-])OP(=O)([O-])OC[C@H]1O[C@@H](N2C=NC3=C2N=CN=C3N)[C@H](O)[C@@H]1OP(=O)([O-])[O-])[C@@H](O)C(=O)NCCC(=O)NCCSC(=O)C1C(=O)CCCC1O
- H2O (WATER; mnx:WATER), H2O, charge 0, SMILES [H]O[H]
- H(+) (MNXM1; mnx:PROTON), H, charge 1, SMILES [H+]
- 3-hydroxy-6-carboxyhexanoyl-CoA (MNXM732602; chebi:57343), C28H41N7O20P3S, charge -5, SMILES CC(C)(COP(=O)([O-])OP(=O)([O-])OC[C@H]1O[C@@H](N2C=NC3=C2N=CN=C3N)[C@H](O)[C@@H]1OP(=O)([O-])[O-])[C@@H](O)C(=O)NCCC(=O)NCCSC(=O)CC(O)CCCC(=O)[O-]
EC numbers: 3.7.1.21 (6-oxocyclohex-1-ene-1-carbonyl-CoA hydratase)

The same reaction in each source database:
- KEGG R05593 (2-hydroxy-6-oxocyclohexane-1-carbonyl-CoA hydrolase (decyclizing)): 2-Hydroxy-6-oxocyclohexane-1-carbonyl-CoA + H2O <=> 3-Hydroxypimeloyl-CoA
- MetaCyc RXN-15013: 2-hydroxy-6-oxocyclohexane-1-carbonyl-CoA + H2O <=> 3-hydroxypimeloyl-CoA + H+
- Rhea 40067: 2-hydroxy-6-oxocyclohexane-1-carbonyl-CoA + H2O = 3-hydroxy-6-carboxyhexanoyl-CoA + H(+)
